Characterised fungal biosynthetic genes: aurovertin A (FunBGCs)

Organism: Calcarisporium arbuscula NRRL 3705

Genes, in cluster order
- aurF (ALD83632.1; 558 aa, +): transcription factor AurF

References: PMID 26340065